Drug: Isoniazid sodium methanesulfonate hydrate (JAN)
KEGG drug D02002
Also called: Isoniazid sodium methanesulfonate monohydrate; Isoniazid sodium methanesulfonate; IHMS; Neoiscotin (TN)

Properties
- Formula: C7H8N3O4S. Na. H2O
- Exact mass: 271.0239
- Mol weight: 271.23

Efficacy
- Antibacterial (tuberculostatic)

Targets
- enoyl-[acyl-carrier-protein] reductase (NADH)

Interactions
- CYP inhibition: CYP2C9, CYP3A
- Drug interaction

Class
- Antibacterial
- DG01966  Antitubercular
- Neuropsychiatric agent
- DG01568  MAO inhibitor
- DG01519  Non-selective monoamine oxidase inhibitor

Classification
- Anatomical Therapeutic Chemical (ATC) classification > J ANTIINFECTIVES FOR SYSTEMIC USE > J04 ANTIMYCOBACTERIALS > J04A DRUGS FOR TREATMENT OF TUBERCULOSIS > J04AC Hydrazides > J04AC01 Isoniazid
- USP drug classification > Antimycobacterials > Antituberculars > Isoniazid
- Therapeutic category of drugs in Japan > 6  Agents against pathologic organisms and parasites > 62  Chemotherapeutics > 622  Tuberculosis preparations > 6222  Isoniazids
- Drug groups > Antibacterial > DG01966  Antitubercular > DG00642  Isoniazid
- Drug groups > Neuropsychiatric agent > DG01568  MAO inhibitor > DG01519  Non-selective monoamine oxidase inhibitor > DG00642  Isoniazid
- Antimicrobials > Antibacterials > Other antibacterials > Mycolic acid biosynthesis inhibitor

Comment
- Hydrazide
- Therapeutic category: 6222
- ATC code: J04AC01
- Chemical structure group: DG00642
- Product (DG00642): D00346<JP/US> D02002<JP>

Cross-references
- PubChem: 7849064
- LigandBox: D02002
